Transport systems of one family in the Transporter Classification Database ().

The Pilot spike protein H. Forms a hollow tube through which the phage DNA passes from the phage particle to the cytoplasm of the host bacterial cell (Sun et al. 2013). A single molecule of the minor spike H protein can be found on each of the 12 spikes of the microvirus shell.
  Example: Pilot protein H of phage PhiX174 [Phage]
  Substrates: deoxyribonucleic acid
  Protein: H (P03646) - Minor spike protein H - Enterobacteria phage phiX174 (Isolate Sanger) (Bacteriophage phi-X174) - 1 TMS - Virion
  Structures: 4JPN, 4JPP

Minor spike protein H of 332 aas.
  Example: Protein H of Enterobacteria phage phiK (Bacteriophage phi-K) [Phage]
  Substrates: deoxyribonucleic acid
  Protein: H (P03649) - Minor spike protein - Enterobacteria phage phiK (Bacteriophage phi-K) - 1 TMS - Virion

Enterobacterial phage NC35 GpH protein of 325 aas and 1 N-terminal TMS
  Example: GpH of Enterobacterial phage NC35
  Substrates: deoxyribonucleic acid
  Protein: Q2LM93 - GpH - Enterobacteria phage NC35

Together, these records describe The PhiX174 Tube-forming Spike Protein H (PhiX174-H) Family (TC 1.K.3).